# Kif13b (kinesin family member 13B)

Organism: Rattus norvegicus
Source: PhosphoSitePlus regulatory sites

Modified sites with a known effect (1):
- T506 phosphorylation: PEGQVMLtPQKNTRT | domain FHA | function: molecular association, regulation | protein binding: TRPV1 (induced) | note: Phosphorylation at T506 is important for TRPV1 membrane trafficking | PMID 23077056

Protein type: Microtubule-binding; Motor
UniProt: Q70AM4
